Organism: Sinorhizobium meliloti 2011
Source: CollecTF

Activated targets (6):
Operon SM2011_b21319 to SM2011_b21320
  - SM2011_b21319: site AATATTGCTTCAATTTTTGAAG at NC_020560.1:985879-985900, Beta-gal reporter assay, EMSA, PMID 18344362
  - SM2011_b21320
- SM2011_b21314: site CAAATTACTTTAAAATTTGAAG at NC_020560.1:980467-980488, Beta-gal reporter assay, EMSA, PMID 18344362
Operon SM2011_b21316 to SM2011_b21315
  - SM2011_b21316: site CTTCAAAACTTGAAGTAATTT at NC_020560.1:983853-983873, Beta-gal reporter assay, EMSA, PMID 18344362
  - SM2011_b21315
- SM2011_b21317: site AAATTACTTCAAGTTTTGAAG at NC_020560.1:983853-983873, Beta-gal reporter assay, EMSA, PMID 18344362

Regulon: WggR (ExpG) regulon
Regulator gene: P96440
